Candidate Homo sapiens genes, from OCR of the figure and alias matching: NODAL, SMAD2, SMAD3, SMAD4, CCND1

Caption: The schematic diagrams show the function of autocrine Nodal in regulating the fate of mouse spermatogonial stem/progenitor cells (left panel) and the intracellular cascades of Nodal signaling pathway in spermatogonial stem/progenitor cells (right panel). Letters “P” indicate “phosphorylate”.
Paper: Nodal Signaling via an Autocrine Pathway Promotes Proliferation of Mouse Spermatogonial Stem/Progenitor Cells through Smad2/3 and Oct-4 Activation. Zuping He, et al. Stem Cells. ;27(10):2580-2590. PMC3443855, F7
Pathway figure: Nodal Signaling via an Autocrine Pathway Promotes Proliferation of Mouse Spermatogonial Stem/Progenitor Cells through Smad2/3 and Oct-4 Activation
